1 reaction in ModelSEED biochemistry, ordered through shared intermediates.

1. Geranyldiphosphate => (+)-Bornyl-diphosphate
  (+)-Bornyl-diphosphate lyase (decyclizing), rxn01469; EC 5.5.1.22, 5.5.1.8

Name of this MetaCyc pathway: bornyl diphosphate biosynthesis
Classes: Camphor Biosynthesis; Monoterpenoid Biosynthesis; Terpenoid Biosynthesis; Secondary Metabolite Biosynthesis
Contained in: (+)-camphor biosynthesis; (-)-camphor biosynthesis